Reaction catalysed:
- Endohydrolysis of the beta-ketopyranosidic linkages of 3-deoxy-D-manno-2-octulosonate in capsular polysaccharides

This is EC 3.2.1.124, 3-deoxy-2-octulosonidase.
Class: Hydrolases (EC 3.-.-.-) > Glycosylases (EC 3.2.-.-) > Glycosidases, i.e. enzymes hydrolyzing O- and S-glycosyl compounds (EC 3.2.1.-)
Comments:
- The enzyme from a bacteriophage catalyzes the depolymerization of capsular polysaccharides containing 3-deoxy-2-octulosonide in the cell wall of Escherichia coli.
